Candidate Homo sapiens genes, from OCR of the figure and alias matching: TLR4, TLR9, TLR2, TLR3, TRADD, FADD, RIPK3, MLKL, BATF2, TNF
Candidate Mus musculus genes, from OCR of the figure and alias matching: Tlr9, Tlr2, Tlr3, Tradd, Fadd, Ripk3, Mlkl, Batf2, Tnf

Caption: Simplified inflammatory signaling of TLR, TNF, IFN and ILs in bone marrow failure While most of the TLRs are located on the surface of HSCs, some others keep intracellularly (TLR3/8/9). They all directly sense the inflammatory stimuli and induce macrophages to release the excess of TNF through the toll-interleukin-1 receptor (TIR) and the myeloid differentiation primary response 88 (MyD88)-NF-κB pathway. IL-1 directly regulates HSC fate targeting also the NF- κB pathway. TLR4 can specifically activate the TIR-domain-containing the adapter-inducing interferon-β (TRIF) via the TRIF-related adaptor molecule (TRAM) cross talking with the TNF signaling, paving the way for necroptosis trough the RIPK1/3- MLKL pathway. The products resulting from necroptosis constitute the DAMPs and feed-forward the caspase cascade. A large amount of TNF may also cause the accumulation of ROS, stimulating immune cells to release IFNs. After the activation of TNFR, TNFR1-associated death domain protein (TRADD) is bound, recruiting the adaptor Fas-associated death domain (FADD) triggering the caspase-8/3 receptor complex, inducing at the end apoptosis. The IFN signal, which is regulated by Irf2 and Batf2, leads also to apoptosis via the Fas pathway (FADD), being also perturb the phosphorylation state of STAT5. Moreover, IFN may also lead to an increased mitochondrial ROS, inducing DNA damage. Finally, IFNs are required for an increased in the compromising IL-18 expression, which mediates the MLKL-dependent cell death, compromising hematopoiesis during infection. (Created with BioRender.com).
Paper: The role of inflammation in hematopoiesis and bone marrow failure: What can we learn from mouse models?. Jun Wang, et al. Front Immunol. 2022;13:951937. PMC9403273, F1
Pathway figure: Inflammation in hematopoiesis and bone marrow failure: What can we learn from mouse models?
